# hsa-miR-297

Organism: Mus musculus
Source: miRTarBase
Content: experimentally tested microRNA to target interactions; genes are those of the organism named

Weak evidence from HITS-CLIP聽, PMID 24038734 (3):
Tmem106b, Cdh6, Thbs1
